Regulon: ELI_12480 regulon
Organism: Sphingobium japonicum UT26S
Source: RegPrecise 3
Regulator type: Transcription factor
Size: 7 genes in 4 operons
Method: comparative genomics reconstruction; positions are relative to the first gene's start codon
Biological process: Multidrug resistance; Multidrug efflux
Regulator family: GntR/Others
Regulator locus tag: SJA_C1-23280
Regulog: ELI_12480 - Sphingomonadales

Regulated operons:
Operon ELI_11155-ELI_11160
  Site: AACTGTTCTATACGCATATAACAGTT at -55 (score 4.4)
  ELI_11155 (SJA_C1-07830): Uncharacterized protein involved in tellurite resistance
  ELI_11160 (SJA_C1-07820): hypothetical protein
Operon rndA-rndB-COG2733
  Site: GGGTGATGTATTCATATAATACAGCA at -63 (score 5.2)
  rndA (SJA_C1-02860): RND family efflux transporter MFP subunit
  rndB (SJA_C1-02870): RND multidrug efflux transporter transmembrane subunit
  COG2733 (SJA_C1-02880): Predicted membrane protein
Operon pbp
  Site: GACCGTGTCAGGCAAATAACACAGCA at -25 (score 4.1)
  pbp (SJA_C1-22810): penicillin-binding protein
Operon ELI_12480
  Site: CGCTGTATTATGGCACTGATGCACCA at -25 (score 4.3)
  ELI_12480 (SJA_C1-23280): Transcriptional regulator, GntR family
